AMY1A (Homo sapiens): relations recorded in Recon X
Pathway Commons derived these pairs by rule from the database's reactions. Any PMIDs belong to those reactions, and may not test the pair.

AMY1A catalyses a step that follows the step catalysed by AMY1B [PMID 385176, 890964, 8528071]; AMY1C [PMID 385176, 890964, 8528071]; AMY2A [PMID 385176, 890964, 8528071]; AMY2B [PMID 385176, 890964, 8528071]; FASN [PMID 385176, 890964, 3109378, 8528071]; LCT [PMID 385176, 890964, 5774109, 8528071]; LYZL1 [PMID 385176, 890964, 8528071]; MGAM [PMID 385176, 890964, 1560017, 3143729, 8528071]; SI [PMID 385176, 890964, 1560017, 3143729, 8528071]; SLC2A1 [PMID 385176, 890964, 1701966, 2182619, 2656669, 3103217 and 26 more]; SLC2A10 [PMID 385176, 890964, 1701966, 2182619, 2656669, 3103217 and 26 more]; SLC2A11 [PMID 385176, 890964, 1701966, 2182619, 2656669, 3103217 and 26 more]; SLC2A12 [PMID 385176, 890964, 1701966, 2182619, 2656669, 3103217 and 26 more]; SLC2A14 [PMID 385176, 890964, 1701966, 2182619, 2656669, 3103217 and 26 more]; SLC2A2 [PMID 385176, 890964, 1701966, 2182619, 2656669, 3103217 and 26 more]; SLC2A3 [PMID 385176, 890964, 1701966, 2182619, 2656669, 3103217 and 26 more]; SLC2A4 [PMID 385176, 890964, 1701966, 2182619, 2656669, 3103217 and 26 more]; SLC2A6 [PMID 385176, 890964, 1701966, 2182619, 2656669, 3103217 and 26 more]; SLC2A7 [PMID 385176, 890964, 1701966, 2182619, 2656669, 3103217 and 26 more]; SLC2A8 [PMID 385176, 890964, 1701966, 2182619, 2656669, 3103217 and 26 more]; SLC2A9 [PMID 385176, 890964, 1701966, 2182619, 2656669, 3103217 and 26 more]; SLC3A1 [PMID 385176, 890964, 8528071]; SLC3A2 [PMID 385176, 890964, 8528071]; SLC5A1 [PMID 385176, 890964, 2490366, 8063771, 8528071, 11024018 and 2 more]; SLC5A10 [PMID 385176, 890964, 1372904, 1415574, 7537337, 7789985 and 6 more].
AMY1A catalyses a step that follows the step catalysed by SLC5A12 [PMID 385176, 890964, 1372904, 1415574, 7537337, 7789985 and 6 more]; SLC5A2 [PMID 385176, 890964, 1372904, 1415574, 7537337, 7789985 and 6 more]; SLC5A3 [PMID 385176, 890964, 1372904, 1415574, 7537337, 7789985 and 6 more]; SLC5A9 [PMID 385176, 890964, 1372904, 1415574, 7537337, 7789985 and 6 more]; SLC7A9 [PMID 385176, 890964, 8528071]; TREH [PMID 385176, 890964, 8528071, 9427547, 12065209].
AMY1A catalyses a step that precedes the step catalysed by AMY1B [PMID 385176, 890964, 8528071]; AMY1C [PMID 385176, 890964, 8528071]; AMY2A [PMID 385176, 890964, 8528071]; AMY2B [PMID 385176, 890964, 8528071]; FASN [PMID 385176, 890964, 3109378, 8528071]; LYZL1 [PMID 385176, 890964, 8528071]; MGAM [PMID 385176, 890964, 2452973, 3143729, 3897250, 8368500 and 4 more]; SI [PMID 807575, 1256470, 2452973, 3897250, 5849827, 8368500 and 11 more]; SLC2A1 [PMID 385176, 890964, 1701966, 2182619, 2656669, 3103217 and 26 more]; SLC2A10 [PMID 385176, 890964, 1701966, 2182619, 2656669, 3103217 and 26 more]; SLC2A11 [PMID 385176, 890964, 1701966, 2182619, 2656669, 3103217 and 26 more]; SLC2A12 [PMID 385176, 890964, 1701966, 2182619, 2656669, 3103217 and 26 more]; SLC2A14 [PMID 385176, 890964, 1701966, 2182619, 2656669, 3103217 and 26 more]; SLC2A2 [PMID 385176, 890964, 1701966, 2182619, 2656669, 3103217 and 26 more]; SLC2A3 [PMID 385176, 890964, 1701966, 2182619, 2656669, 3103217 and 26 more]; SLC2A4 [PMID 385176, 890964, 1701966, 2182619, 2656669, 3103217 and 26 more]; SLC2A6 [PMID 385176, 890964, 1701966, 2182619, 2656669, 3103217 and 26 more]; SLC2A7 [PMID 385176, 890964, 1701966, 2182619, 2656669, 3103217 and 26 more]; SLC2A8 [PMID 385176, 890964, 1701966, 2182619, 2656669, 3103217 and 26 more]; SLC2A9 [PMID 385176, 890964, 1701966, 2182619, 2656669, 3103217 and 26 more]; SLC5A1 [PMID 385176, 890964, 2490366, 8063771, 8528071, 11024018 and 4 more]; SLC5A10 [PMID 385176, 890964, 1372904, 1415574, 7537337, 7789985 and 6 more]; SLC5A12 [PMID 385176, 890964, 1372904, 1415574, 7537337, 7789985 and 6 more]; SLC5A2 [PMID 385176, 890964, 1372904, 1415574, 7537337, 7789985 and 6 more]; SLC5A3 [PMID 385176, 890964, 1372904, 1415574, 7537337, 7789985 and 6 more].
AMY1A catalyses a step that precedes the step catalysed by SLC5A9 [PMID 385176, 890964, 1372904, 1415574, 7537337, 7789985 and 6 more].
AMY1A controls consumption of D-glucopyranose [PMID 385176, 890964, 8528071]; Maltohexaose [PMID 385176, 890964, 8528071]; Maltononaose [PMID 890964, 8528071]; Maltotetraose [PMID 385176, 890964, 8528071]; alpha-maltotriose [PMID 385176, 890964, 8528071]; maltoheptaose [PMID 385176, 890964, 8528071]; maltopentaose [PMID 385176, 890964, 8528071].
AMY1A controls production of D-glucopyranose [PMID 385176, 890964, 8528071]; Maltohexaose [PMID 385176, 890964, 8528071]; Maltononaose [PMID 890964, 8528071]; Maltotetraose [PMID 385176, 890964, 8528071]; alpha-maltotriose [PMID 385176, 890964, 2452973, 8368500, 8528071, 10769135 and 1 more]; maltoheptaose [PMID 385176, 890964, 8528071]; maltopentaose [PMID 385176, 890964, 8528071].